Organism: Pseudomonas aeruginosa PAO1
Location: Cytoplasmic
General function: cellular amino acid metabolic process
Specific function: ethanolamine ammonia-lyase activity

Protein: probable ethanolamine ammonia-lyase light chain (PA4025); also called eutC